INPP4A (Inositol polyphosphate-4-phosphatase type I A, Q96PE3), Homo sapiens
============================================================

Lipid metabolism enzyme curated in SwissLipids (SLP:000000900). Curated reactions: 1.

1. 1,2-diacyl-sn-glycero-3-phospho-1D-myo-inositol-3,4-bisphosphate + H2O => phosphate + 1,2-diacyl-sn-glycero-3-phospho-1D-myo-inositol-3-phosphate (RHEA:17194)